Konduru2020 - Genome-scale metabolic reconstruction and in silico analysis of rice leaf blight pathogen, Xanthomonas oryzae (BioModels MODEL1912100001): Inositol phosphate metabolism
Organism: Xanthomonas oryzae
5 reactions and 5 genes.

reaction | equation | compartment | EC | gene rule | PMID
3PHYT | H2O + myo-Inositol hexakisphosphate <-> D-myo-Inositol 1,2,4,5,6-pentakisphosphate + 4 H+ + Phosphate | cytosol or cell or cytosol | 3.1.3.8 | XOO2499 | -
IHKP4PH | H2O + myo-Inositol hexakisphosphate -> 4 H+ + Inositol 1,2,3,5,6-pentakisphosphate + Phosphate | cytosol or cell or cytosol | 3.1.3.26 | XOO3792 | -
MIPPH | H2O + 1D-myo-Inositol 1-phosphate <-> myo-Inositol + Phosphate | cytosol or cell or cytosol | 3.1.3.25 | XOO2711 | -
CDDAGMIPT | cdp diacylglycerol + myo-Inositol -> 1-Phosphatidyl-D-myo-inositol + CMP + H+ | cytosol or cell or cytosol | 2.7.8.11 | - | -
PLPC | 1-Phosphatidyl-D-myo-inositol + H2O <-> 0.00272 1,2-Diacylglycerol + 1D-myo-Inositol 1-phosphate | cytosol or cell or cytosol | 3.1.4.3 | XOO1651 or XOO3682 | -